TRNA modification in Cupriavidus metallidurans (strain ATCC 43123 / DSM 2839 / NBRC 102507 / CH34) (Ralstonia metallidurans)

Class: tRNA modification

Member: tRNA-cytidine(32) 2-sulfurtransferase, gene ttcA (Rmet_0184), UniProt Q1LS06, EC 2.8.1.-
  cytidine(32) in tRNA + S-sulfanyl-L-cysteinyl-[cysteine desulfurase] + AH2 + ATP => 2-thiocytidine(32) in tRNA + L-cysteinyl-[cysteine desulfurase] + A + AMP + diphosphate + H(+) [RHEA:57048]
  Cofactors: Mg(2+), [4Fe-4S] cluster
  Location: Cytoplasm
  Evidence for the pathway: by sequence model
